Pathway: riboflavin biosynthesis
Organism: Stenotrophomonas maltophilia (strain R551-3)

Class: Cofactor biosynthesis

Sub-pathway: riboflavin from 2-hydroxy-3-oxobutyl phosphate and 5-amino-6-(D-ribitylamino)uracil
Step 1 of 2: 6,7-dimethyl-8-ribityllumazine synthase, gene ribH (Smal_0583), UniProt B4SJC0, EC 2.5.1.78
  (2S)-2-hydroxy-3-oxobutyl phosphate + 5-amino-6-(D-ribitylamino)uracil = 6,7-dimethyl-8-(1-D-ribityl)lumazine + phosphate + 2 H2O + H(+) [RHEA:26152]
  Function: Catalyzes the formation of 6,7-dimethyl-8-ribityllumazine by condensation of 5-amino-6-(D-ribitylamino)uracil with 3,4-dihydroxy-2-butanone 4-phosphate. This is the penultimate step in the biosynthesis of riboflavin.
  Evidence for the pathway: by sequence model
